Reaction: Phosphonoacetaldehyde <=> Rhizocticin C
KEGG reaction R08885

Equation
Phosphonoacetaldehyde <=> Rhizocticin C

Compounds
* Phosphonoacetaldehyde (C03167, C2H5O4P)
* Rhizocticin C (C17960, C17H33N6O7P)

Pathways
* Phosphonate and phosphinate metabolism (map00440)

Comment
* multi-step reaction
